D-Fucose (cpd00750) in ModelSEED biochemistry

formula C6H12O5, charge 0, mass 164.0; SMILES C[C@H]1OC(O)[C@H](O)[C@@H](O)[C@H]1O; InChIKey SHZGCJCMOBCMKK-SVZMEOIVSA-N

Synonyms: 6-Deoxy-D-galactose; 6-deoxy-D-galactopyranose; D-fucopyranose

KEGG C01018; MetaCyc D-FUCOSE, Fucopyranoses; ChEBI 2179

Formed in:
- H+ [outside] + D-Fucose [outside] <=> H+ [inside] + D-Fucose [inside] (rxn05690)
- D-Fucose [inside] <=> D-Fucose [outside] (rxn50335)
- H2O + digiproside <=> D-Fucose + Cerberigenin (rxn57890)